EC 1.13.11.2: catechol 2,3-dioxygenase (BRENDA) (part 5 of 7)
Reaction: catechol + O2 = 2-hydroxymuconate-6-semialdehyde

Function:
- Planococcus sp. strain S5 grown on 1 or 2 mM phenol shows activity of both a catechol 1,2- and catechol 2,3-dioxygenase while at a higher concentrations of phenol only catechol 2,3-dioxygenase activity is observed; Planococcus sp. (in: Bacteria) [Hupert-Kocurek 2012]
- the enzyme is a member of the superfamily I, subfamily 2A of extradiol dioxygenases; Planococcus sp. (in: Bacteria) [Hupert-Kocurek 2013b]
- there is a hydrophobic channel in the active site of catechol 2,3-dioxygenase. Through this channel catechol penetrates into the active site of the enzyme; Stenotrophomonas maltophilia [Wojcieszynska 2012]
- evolution (the enzyme belongs to the single-ring substrate subfamily of the extradiol dioxygenase); Stenotrophomonas maltophilia [Wojcieszynska 2011]
- malfunction (inactivation of TodE and the subsequent accumulation of 3-vinylcatechol results in toxicity and cell death); Pseudomonas putida [George 2011]
- metabolism (the enzyme catalyzes a step in the degradation of phenanthrene, overview); Staphylococcus sp., Ochrobactrum sp., Pseudomonas sp. [Chang 2011]
- physiological function (both the ortho- and the meta-degradation pathways are functional in presence of phenol. However, the activation of the catechol 2,3-dioxygenase, only when phenol is present, and the accumulation of only intermediary compounds related to this pathway lead us to the conclusion that the aromatic ring is preferentially opened through the meta-pathway); Saccharolobus solfataricus [Comte 2013]
- physiological function (catechol 2,3-dioxygenases play a role in the degradation of monoaromatic hydrocarbons); Planococcus sp. (in: Bacteria) [Hupert-Kocurek 2013b]
- physiological function (catechol-2,3-dioxygenase contributes to quinone resistance); Bacillus subtilis [Chi 2010]
- physiological function (important enzyme in many bacterial pathways for the degradation of aromatic compounds); Thauera sp. K11 [Xi 2018]
- physiological function (isolate A235 shows high phenol degradation capacity on solid and liquid media containing 20% (w/v) NaCl and phenol as sole carbon and energy source. Degradation of phenol is achieved through a meta-cleavage pathway involving catechol 2,3-dioxygenase); Halobacterium sp. [Acikgoz 2016]
- physiological function (key enzyme in the biodegradation of aromatic compounds); Sphingobium yanoikuyae [Liu 2019]
- physiological function (overexpressing TodE is necessary to allow Pseudomonas putida strain F1 to grow on styrene); Pseudomonas putida [George 2011]
- physiological function (strain is able to degrade a solution containing benzene, toluene, ethylbenzene, and xylene at 7% NaCl (w/v) and pH 9); Pseudomonas sp. HA10 [Hassan 2017]
- physiological function (the enzyme (XylE) is recruited in pathways that are involved in the degradation of chlorinated aromatic compounds such as pentachlorophenol. It is involved in pathways that generate catechol as a degradation pathway intermediate. XylE will also play a role in degradation pathways that produce alkylcatechols); Sphingobium scionense [Muthu 2018]

Expression:
- C23O activity (TodE) is is unaffected by styrene, toluene, and 3-methylcatechol; Pseudomonas putida [George 2011]
- down-regulated (C23O activity (TodE) is almost completely abrogated by exposure to 0.2 mM 3-vinylcatechol); Pseudomonas putida [George 2011]
- down-regulated (YodB and its paralog YvaP (CatR) are repressors of the yfiDE (catDE) operon encoding a catechol-2,3-dioxygenase); Bacillus subtilis [Chi 2010]
- up-regulated (by phenol and m-cresol); Ralstonia pickettii [Kukor 1991]
- up-regulated (induced by naphthalene, biphenyl and pentachlorophenol); Sphingobium scionense [Muthu 2018]
- up-regulated (mRNA expression of C23O is increased in 2,4-dichlorophenol-amended soil); uncultured bacterium [Lillis 2010]
- up-regulated (ssol_2912 is undetectable when the strain is harvested from the medium with glucose as the sole carbon source, it greatly increased when the strain is harvested from the media with phenol); Saccharolobus solfataricus [Comte 2013]
- up-regulated (the catDE operon is 13-60fold induced in response to quinone-like electrophiles (catechol and MHQ, 1 mM) and diamide in the wild type); Bacillus subtilis [Chi 2010]
- up-regulated (the enzyme in strain KB2 is induced by growth on methylphenols); Stenotrophomonas maltophilia [Wojcieszynska 2011]
- up-regulated (the enzyme is induced by growth on cadmium); Variovorax sp. [Hupert-Kocurek 2013a]
- up-regulated (when used as sole carbon sources benzoate and meta-toluate lead to elevated expression. The induction of xylE is the highest (at 93.5times higher than succinate grown cells) when grown on benzoate or meta-toluate); Sphingobium scionense [Muthu 2018]

Localisation:
- cytoplasm; Pseudomonas putida [Winkler 1995]

Source tissue:
- optimal growth at pH 7.0 and 25°C; Staphylococcus sp., Ochrobactrum sp., Pseudomonas sp. [Chang 2011]
- cell culture (strain P8, ATCC 49451); Pseudomonas putida [Cao 2008]
- culture condition (monocyclic hydrocarbons, phenol, catechol, benzoic acid, protocatechuic acid and vanillic acid); Stenotrophomonas maltophilia [Guzik 2009]
- culture condition:naphthalene-grown cell; Pseudomonas putida [Huang 2010]
- culture condition:phenol-grown cell; Planococcus sp. (in: Bacteria) [Hupert-Kocurek 2012]

Variants:
- construction of different hybrid enzymes containing different parts of type I.2.A and I.2.B enzyme, only one of the constructed enzymes is found to be active; Pseudomonas sp., Sphingomonas sp. [Okuta 2003]
- construction of hybrid enzymes by exchange of parts of protein domain 2 with that of enzyme from Pseudomonas putida strain GJ31. Results indicate that the 43 C-terminal amino acids probably determine the substrate specificities; Pseudomonas putida [Mars 1999]
- construction of hybrid enzymes by exchange of parts of protein domain 2 with that of enzyme from Pseudomonas putida strain UCC2. Results indicate that the 43 C-terminal amino acids probably determine the substrate specificities; Pseudomonas putida [Mars 1999]
- immobilization of catechol 2,3-dioxygenase from KB2 strain using calcium alginate, the iimmobilized enzyme shows relatively higher activity against 3-methylcatechol, 4-methylcatechol, 4,5-dichlorocatechol, 3,5-dichlorocatechol, hydroquinone and tetrachlorohydroquinone than soluble enzyme, immobilization protects the enzyme from the inhibition and enhanced its resistance to inactivation during catalysis; Stenotrophomonas maltophilia [Wojcieszynska 2012]
- used for identifying potential sites of introducing disulfide bond of C23O from Pseudomonas sp.; Pseudomonas putida [Wei 2009]
- A177V (increased sensitivity to 3-methylcatechol); Pseudomonas putida [Cerdan 1994]
- A229C (forming disulfide bonds, more alkalescency stable, improvement of thermostability, widened optimum temperature from 40-50°C); Pseudomonas sp. [Wei 2009]
- A229C (virtually mutated enzyme); Pseudomonas putida [Wei 2009]
- A23T/F212S (random mutagenesis, the mutant shows decreased activity compared to the wild-type enzyme); Planococcus sp. (in: Bacteria) [Hupert-Kocurek 2013b]
- A23T/F212S (the mutant shows 40.65% activity with catechol compared to the wild type enzyme); Planococcus sp. S5 [Hupert-Kocurek 2014a]
- C103R/K289stop (random mutagenesis, the mutant shows decreased activity compared to the wild-type enzyme); Planococcus sp. (in: Bacteria) [Hupert-Kocurek 2013b]
- E270A (mutant enzyme is almost completely inactivated); Rhodococcus sp. 2G [Zeng 2020]
- E286A (mutation results in reduction in activity); Acinetobacter sp. [Takeo 2007a]
- E286D (activity is similar to wild-type enzyme); Acinetobacter sp. [Takeo 2007a]
- E286K (specific activity is 2.4fold higher than wild-type activity, in contrast with wild-type enzyme mutant enzyme shows no substrate inhibition); Acinetobacter sp. [Takeo 2007a]
- E286R (activity is similar to wild-type enzyme); Acinetobacter sp. [Takeo 2007a]
- environmental protection (integration and expression of catechol-2,3-dioxygenase gene in pyrene degrading bacteria genome. The engineering bacteria taking polycyclic aromatic hydrocarbons degrading dominant strain as acceptor can effectively remove polycyclic aromatic hydrocarbonss from petroleum-contaminated soil); Pseudomonas songnenensis [Zhao 2019]
- F191I/C268R/Y272H/V280A/Y293D (the mutant shows 38.29% activity with catechol compared to the wild type enzyme); Planococcus sp. S5 [Hupert-Kocurek 2014a]
- F191I/C268R/Y272H/V280A/Y293D / (random mutagenesis, the mutant shows decreased activity compared to the wild-type enzyme); Planococcus sp. (in: Bacteria) [Hupert-Kocurek 2013b]
- G127D/P140T (random mutagenesis, the mutant shows decreased activity compared to the wild-type enzyme); Planococcus sp. (in: Bacteria) [Hupert-Kocurek 2013b]
- H157A (mutant enzyme is almost completely inactivated); Rhodococcus sp. 2G [Zeng 2020]
- H199N (strongly reduced activity, significant changes in pH profile); Pseudomonas stutzeri [Viggiani 2004]
- H202A (mutant enzyme is almost completely inactivated); Rhodococcus sp. 2G [Zeng 2020]
- H219A (mutant enzyme is almost completely inactivated); Rhodococcus sp. 2G [Zeng 2020]
- H246A (strongly reduced activity, significant changes in pH profile); Pseudomonas stutzeri [Viggiani 2004]
- H246N (strongly reduced activity, significant changes in pH profile); Pseudomonas stutzeri [Viggiani 2004]
- H24R/F168S/Q275R (random mutagenesis, the mutant shows decreased activity compared to the wild-type enzyme); Planococcus sp. (in: Bacteria) [Hupert-Kocurek 2013b]
- H24R/F168S/Q275R (the mutant shows 19.66% activity with catechol compared to the wild type enzyme); Planococcus sp. S5 [Hupert-Kocurek 2014a]
- H250G (reduced twofold relative kcat value for 3-methylcatechol); Escherichia coli, Pseudomonas putida [Cerdan 1995]
- H294C (forming disulfide bonds, more alkalescency stable, improvement of thermostability, widened optimum temperature from 40-50°C); Pseudomonas sp. [Wei 2009]
- H294C (virtually mutated enzyme); Pseudomonas putida [Wei 2009]
- L13R (random mutagenesis, the mutant shows decreased activity compared to the wild-type enzyme); Planococcus sp. (in: Bacteria) [Hupert-Kocurek 2013b]
- L226S (increased activity with 4-ethylcatechol, reduced binding of the ferrous ion cofactor, modified the catalytic activity toward 3-methylcatechol); Pseudomonas putida [Cerdan 1994]
- M65T (random mutagenesis, the mutant shows decreased activity compared to the wild-type enzyme); Planococcus sp. (in: Bacteria) [Hupert-Kocurek 2013b]
- M65T (the mutant show increased activity compared to the wild type enzyme); Planococcus sp. S5 [Hupert-Kocurek 2015]
- P229S (thermostability decreases compared with that of wild-type enzyme); Geobacillus stearothermophilus [Chen 1998]
- R215W (site-directed mutagenesis); Escherichia coli [Brivio 2009]
- R296Q (random mutagenesis, the mutant shows decreased activity compared to the wild-type enzyme); Planococcus sp. (in: Bacteria) [Hupert-Kocurek 2013b]
- R296Q (random mutagenesis, the mutant shows significant tolerance to acidic pH with an optimum at pH 5.0, as well as a over 1.5fold increased activity, altered substrate inhibition, and 2.5fold lower KM compared to the wild-type enzyme); Planococcus sp. (in: Bacteria) [Hupert-Kocurek 2013b]
- R296Q (the mutant shows 128.47% activity with catechol compared to the wild type enzyme. The mutation also improves the activity of the enzyme against 4-chlorocatechol (582.04% activity compared to the wild type enzyme)); Planococcus sp. S5 [Hupert-Kocurek 2014a]
- T196I (increased sensitivity to 3-methylcatechol); Pseudomonas putida [Cerdan 1994]
- T249A (reduced kcat and increased Km-values); Pseudomonas stutzeri [Siani 2006]
- T249G (reduced kcat and increased Km-values); Pseudomonas stutzeri [Siani 2006]
- T249S (reduced kcat and increased Km-values); Pseudomonas stutzeri [Siani 2006]
- T253I (increased activity with 4-ethylcatechol, reduced binding of the ferrous ion cofactor); Pseudomonas putida [Cerdan 1994]
- T254A (catalytic activity of the mutant enzyme hardly changes. It shows a broader substrate specificity than the wild-type enzyme. The activities of the mutant enzyme on 3-methylcatechol and 4-methylcatechol increases 3.7fold and 2.5folds, respectively, as compared to catechol); Rhodococcus sp. 2G [Zeng 2020]
- Y255F (strongly reduced activity); Pseudomonas stutzeri [Viggiani 2004]

Subunits:
- The space group of the crystal is found to be P212121, with unit-cell parameters a = 65.5, b = 119.2, c = 158.7 A, assuming the presence of one tetramer in the asymmetric unit; Geobacillus stearothermophilus [Sugimoto 2006]
- interaction of inactive enzyme with soluble [2Fe-2S] ferredoxin protein XylT for reactivation through reduction of the iron atom in the active site of the enzyme; Pseudomonas putida [Hugo 1998]
- the secondary structure shows presence of externally located alpha-helices and internally located beta-sheets, enzyme molecular modeling, overview; Stenotrophomonas maltophilia [Wojcieszynska 2011]
- x * 26000, SDS-PAGE; Burkholderia sp. HA-OP24 [Hassan 2014a]
- x * 29000, SDS-PAGE; Pseudomonas sp. HA-OP22 [Hassan 2014a]
- x * 31000, SDS-PAGE; Pseudomonas putida [Takeo 2007b]
- x * 35000, SDS-PAGE; uncultured bacterium, Pseudomonas sp. HA10 [Guo 2015, Hassan 2017]
- dimer; Oceanimonas marisflavi [Li 2021]
- homotetramer (4 * 35000, SDS-PAGE); Thauera sp. K11 [Xi 2018]
- homotetramer (4 * 35000, SDS-PAGE, 4 * 35195, MS, 4 * 35156 based on DNA sequence); Pseudomonas putida [Kobayashi 1995]
- homotetramer (4 * 39000, SDS-PAGE); Pseudomonas putida [Huang 2010]
- homotetramer (with each subunit folded into two similar domains); Pseudomonas putida mt-2 [Kita 1999]
- monomer (under native conditions); Halalkalibacterium ligniniphilum [Adewale 2021]
- polymer (x * 34000); Cupriavidus necator [Kang 1998]
- tetramer; Pseudomonas putida [Ishida 2004]
- tetramer (4 * 33000); Pseudomonas sp. [Murakami 1998]
- tetramer (4 * 33500 metapyrocatechase 1, SDS-PAGE); Pseudomonas aeruginosa [Kataeva 1990]
- tetramer (4 * 34700, SDS-PAGE); Geobacillus thermoleovorans [Milo 1999]
- tetramer (4 * 35000 SDS-PAGE); Pseudomonas putida mt-2 [Nakai 1983]
- tetramer (4 * 35000, SDS-PAGE); Pseudomonas sp., Acinetobacter sp. [Kim 1997, Takeo 2007a]
- tetramer (4 * 35000, SDS-PAGE, mass spectrometry); Pseudomonas stutzeri [Viggiani 2004]
- tetramer (4 * 36000, metapyrocatechase 2, SDS-PAGE); Pseudomonas aeruginosa [Kataeva 1990]
- tetramer (4 * 37000, SDS-PAGE); Pseudomonas sp., Sphingomonas sp. [Okuta 2003]
- tetramer (four identical subunits, crystal structure analysis); Geobacillus stearothermophilus [Jiang 2002]
- tetramer (four subunits arranged in a tetrahedral conformation); Pseudomonas putida [Winkler 1995]
- trimer (3 * 31000, SDS-PAGE); Pseudomonas putida [Lee 1977]

Molecular weight:
- 110000 Da (gel filtration); Pseudomonas sp. [Murakami 1998]
- 116000 Da (gel filtration); Pseudomonas putida [Lee 1977]
- 117000 Da (gel filtration); Pseudomonas stutzeri [Viggiani 2004]
- 128000 Da (gel filtration); Pseudomonas putida [Huang 2010]
- 132000-134000 Da (gel filtration, sedimentation equilibrium analysis, amino acid analysis, metapyrocatechase 2); Pseudomonas aeruginosa [Kataeva 1990]
- 135000 Da (gel filtration); Geobacillus thermoleovorans [Milo 1999]
- 136000-144000 Da (light scattering method); Pseudomonas putida [Kobayashi 1995]
- 140000 Da (gel filtration); Pseudomonas putida, Thauera sp. K11 [Takemori 1971, Xi 2018]
- 140000 Da (sedimentation and diffusion data); Pseudomonas putida [Nozaki 1963]
- 140000 Da (sedimentation equilibrium analysis); Pseudomonas putida mt-2 [Nakai 1983]
- 143000-144600 Da (gel filtration, sedimentation equilibrium analysis, amino acid analysis); Pseudomonas aeruginosa [Kataeva 1990]
- 147000 Da (gel filtration); Acinetobacter sp. [Takeo 2007a]
- 150000 Da (gel filtration); Pseudomonas sp., Sphingomonas sp. [Okuta 2003]
- 31000 Da (3 * 31000, SDS-PAGE); Pseudomonas putida [Lee 1977]
- 31000 Da (x * 31000, SDS-PAGE); Pseudomonas putida [Takeo 2007b]
- 31825 Da (calculated from sequence, wild-type enzyme); Halalkalibacterium ligniniphilum [Adewale 2021]
- 32000 Da (Tricine SDS-PAGE); Pseudomonas sp. [Tsirogianni 2005]
- 32000 Da (gel filtration); Halalkalibacterium ligniniphilum [Adewale 2021]
- 33000 Da (4 * 33000); Pseudomonas sp. [Murakami 1998]
- 33500 Da (4 * 33500 metapyrocatechase 1, SDS-PAGE); Pseudomonas aeruginosa [Kataeva 1990]
- 33988 Da (calculated from sequence, recombinant His-tagged enzyme); Halalkalibacterium ligniniphilum [Adewale 2021]
- 34000 Da (SDS-PAGE, recombinant His-tagged enzyme); Halalkalibacterium ligniniphilum [Adewale 2021]
- 34000 Da (x * 34000); Cupriavidus necator [Kang 1998]
- 34700 Da (4 * 34700, SDS-PAGE); Geobacillus thermoleovorans [Milo 1999]
- 35000 Da (4 * 35000 SDS-PAGE); Pseudomonas putida mt-2 [Nakai 1983]
- 35000 Da (4 * 35000, SDS-PAGE); Pseudomonas sp., Acinetobacter sp. [Kim 1997, Takeo 2007a]
- 35000 Da (4 * 35000, SDS-PAGE, 4 * 35195, MS, 4 * 35156 based on DNA sequence); Pseudomonas putida [Kobayashi 1995]
- 35000 Da (SDS-PAGE); Pseudomonas stutzeri, Pseudomonas sp. [Viggiani 2004, Junca 2004]
- 35100 Da (calculated from deduced amino acid sequence); Pseudomonas stutzeri [Viggiani 2004]
- 35110 Da (mass sprectrometry); Pseudomonas stutzeri [Viggiani 2004]
- 35156 Da (4 * 35000, SDS-PAGE, 4 * 35195, MS, 4 * 35156 based on DNA sequence); Pseudomonas putida [Kobayashi 1995]
- 35195 Da (4 * 35000, SDS-PAGE, 4 * 35195, MS, 4 * 35156 based on DNA sequence); Pseudomonas putida [Kobayashi 1995]
- 36000 Da (4 * 36000, metapyrocatechase 2, SDS-PAGE); Pseudomonas aeruginosa [Kataeva 1990]
- 36000 Da (SDS-PAGE); Pseudomonas sp. [Jiang 2004]
- 37000 Da (4 * 37000, SDS-PAGE); Pseudomonas sp., Sphingomonas sp. [Okuta 2003]
- 39000 Da (4 * 39000, SDS-PAGE); Pseudomonas putida [Huang 2010]
- 41000 Da (calculated from sequence); Rhodococcus sp. 2G [Zeng 2020]
- 47000 Da (SDS-PAGE); Rhodococcus sp. 2G [Zeng 2020]
- 69200 Da; Oceanimonas marisflavi [Li 2021]

pH optimum:
- 5 (mutant R296Q); Planococcus sp. (in: Bacteria) [Hupert-Kocurek 2013b]
- 6 (rapid loss of activity below pH 6, very slow decrease of activity above pH 6); Pseudomonas stutzeri [Viggiani 2004]
- 6.5; Pseudomonas putida, Pseudomonas putida mt-2 [Iwaki 1982, Nakai 1983]
- 6.5 (mutants A23T/F212S and H24R/F168S/Q275R); Planococcus sp. (in: Bacteria) [Hupert-Kocurek 2013b]
- 6.5-8.5 (depending on the substrate); Pseudomonas putida [Ishida 2004]
- 7; Pseudomonas sp., Staphylococcus epidermidis, Planococcus sp. S5, Pseudomonas aeruginosa, Acinetobacter calcoaceticus, Achromobacter sp. [Kim 1997, Mohite 2015, Hupert-Kocurek 2015, Olukunle 2015, Hupert-Kocurek 2014b]
- 7 (maximum extradiol product formation); Escherichia coli [Brivio 2009]
- 7 (wild-type enzyme); Planococcus sp. (in: Bacteria) [Hupert-Kocurek 2013b]
- 7-7.5; Saccharolobus solfataricus [Chae 2007]
- 7.2; Geobacillus thermoleovorans [Milo 1999]
- 7.2-7.5 (assay at); Variovorax sp. [Hupert-Kocurek 2013a]
- 7.4; Halalkalibacterium ligniniphilum [Adewale 2021]
- 7.5; Pseudomonas sp., Pseudomonas putida, Rhodococcus sp. 2G [Kojima 1961, Edghill 1999, Zhou 2007, Zeng 2020]
- 7.5 (assay at); Pseudomonas putida, Pseudomonas sp., Saccharolobus solfataricus [Cao 2008, Wei 2009, Izzo 2005]
- 7.5-8; Pseudomonas putida [Huang 2010]
- 7.6; Pseudomonas putida, Stenotrophomonas maltophilia [Lee 1977, Wojcieszynska 2011]
- 8; Planococcus sp. (in: Bacteria), Halobacterium sp., Bacillus cereus, Oceanimonas marisflavi [Hupert-Kocurek 2012, Acikgoz 2016, Olukunle 2015, Li 2021]
- 8 (both free and the immobilized enzyme); Stenotrophomonas maltophilia [Wojcieszynska 2012]
- 8-8.5; Pseudomonas sp. [Murakami 1998]
- 8.4; Thauera sp. K11 [Xi 2018]

References:
[Kukor 1991] Kukor, J.J.; Olsen, R.H. Genetic organization and regulation of a meta cleaveage pathway for catechols produced from catabolism of toluene, benzene, phenol, and cresols by Pseudomonas pickettii PKO1 (1991), J. Bacteriol., 173, 4587-4594.
[Nozaki 1963] Nozaki, M.; Kagamiyama, H.; Hayaishi, O. Metapyrocatechase, purification, crystallization and some properties (1963), Biochem. Z., 338, 582-590.
[Kataeva 1990] Kataeva, I.A.; Golovleva, L.A. Catechol 2,3-dioxygenases from Pseudomonas aeruginosa 2x (1990), Methods Enzymol., 188, 115-121.
[Lee 1977] Lee, Y.L.; Dagley, S. Comparison of two dioxygenases from Pseudomonas putida (1977), J. Bacteriol., 131, 1016-1017.
[Iwaki 1982] Iwaki, M.; Nozaki, M. Immobilization of metapyrocatechase and its properties in comparison with the soluble enzyme (1982), J. Biochem., 91, 1549-1553.
[Kojima 1961] Kojima, Y.; Itada, N.; Hayaishi, O. Metapyrocatechase: a new catechol-cleaving enzyme (1961), J. Biol. Chem., 236, 2223-2228.
[Takemori 1971] Takemori, S.; Komiyama, T.; Katagiri, M. Apo- and reconstituted holoenzymes of metapyrocatechase from Pseudomonas putida (1971), Eur. J. Biochem., 23, 178-184.
[Nakai 1983] Nakai, C.; Hori, K.; Kagamiyama, H.; Nakazawa, T.; Nozaki, M. Purification, subunit structure, and partial amino acid sequence of metapyrocatechase (1983), J. Biol. Chem., 258, 2916-2922.
[Winkler 1995] Winkler, J.; Eltis, L.D.; Dwyer, D.F.; Rohde, M. Tetrameric structure and cellular location of catechol 2,3-dioxygenase (1995), Arch. Microbiol., 163, 65-69.
[Cerdan 1994] Cerdan, P.; Wasserfallen, A.; Rekik, M.; Timmis, K.N.; Harayama, S. Substrate specificity of catechol 2,3-dioxygenase encoded by TOL plasmid pWW0 of Pseudomonas putida and its relationship to cell growth (1994), J. Bacteriol., 176, 6074-6081.
[Kim 1997] Kim, K.P.; Seo, D.I.; Min, K.H.; Ka, J.O.; Park, Y.K.; Kim, C.K. Characteristics of catechol 2,3-dioxygenase produced by 4-chlorobenzoate-degrading Pseudomonas sp. S-47 (1997), J. Microbiol., 35, 295-299.
[Kang 1998] Kang, B.S.; Ha, J.Y.; Lim, J.C.; Lee, J.; Kim, C.K.; Min, K.R.; Kim, Y. Structure of catechol 2,3-dioxygenase gene from Alcaligenes eutrophus 335 (1998), Biochem. Biophys. Res. Commun., 245, 791-796.
[Edghill 1999] Edghill, L.A.; Russell, A.D.; Day, M.J.; Furr, J.R. Rapid evaluation of biocidal activity using a transposon-encoded catechol 2,3-dioxygenase from Pseudomonas putida (1999), J. Appl. Microbiol., 87, 91-98.
[Murakami 1998] Murakami, S.; Nakanishi, Y.; Kodama, N.; Takenaka, S.; Shinke, R.; Aoki, K. Purification, characterization, and gene analysis of catechol 2,3-dioxygenase from the aniline-assimilating bacterium Pseudomonas species AW-2 (1998), Biosci. Biotechnol. Biochem., 62, 747-752.
[Chen 1998] Chen, M.Q.; Yin, C.C.; Zhang, W.; Mao, Y.M.; Zhang, Z.H. Purification, crystallization and preliminary X-ray diffraction studies on the thermostable catechol 2,3-dioxygenase of Bacillus stearothermophilus expressed in Escherichia coli (1998), Acta Crystallogr. Sect. D, 54, 446-447.
[Milo 1999] Milo, R.E.; Duffner, F.M.; Muller, R. Catechol 2,3-dioxygenase from the thermophilic, phenol-degrading Bacillus thermoleovorans strain A2 has unexpected low thermal stability (1999), Extremophiles, 3, 185-190.
[Kita 1999] Kita, A.; Kita, S.; Fujisawa, I.; Inaka, K.; Ishida, T.; Horiike, K.; Nozaki, M.; Miki, K. An archetypical extradiol-cleaving catecholic dioxygenase: the crystal structure of catechol 2,3-dioxygenase (metapyrocatechase) from Pseudomonas putida mt-2 (1999), Structure Fold. Des., 7, 25-34.
[Cerdan 1995] Cerdan, P.; Rekik, M.; Harayama, S. Substrate specificity differences between two catechol 2,3-dioxygenases encoded by the TOL and NAH plasmids from Pseudomonas putida (1995), Eur. J. Biochem., 229, 113-118.
[Kobayashi 1995] Kobayashi, T.; Ishida, T.; Horiike, K.; Takahara, Y.; Numao, N.; Nakazawa, A.; Nakazawa, T.; Nozaki, M. Overexpression of Pseudomonas putida catechol 2,3-dioxygenase with high specific activity by genetically engineered Escherichia coli (1995), J. Biochem., 117, 614-622.
[Okuta 2003] Okuta, A.; Ohnishi, K.; Yagame, S.; Harayama, S. Intersubunit interaction and catalytic activity of catechol 2,3-dioxygenases (2003), Biochem. J., 371, 557-564.
[Jiang 2004] Jiang, Y.; Yang, X.; Liu, B.; Zhao, H.; Cheng, Q.; Cai, B. Catechol 2,3-dioxygenase from Pseudomonas sp. strain ND6: Gene sequence and enzyme characterization (2004), Biosci. Biotechnol. Biochem., 68, 1798-1800.
[Jiang 2002] Jiang, T.; Ji, C.; Sheng, X.; Chen, M.; Xie, Y.; Gong, W.; Mao, Y. Crystal structure of thermostable catechol 2,3-dioxygenase determined by multiwavelength anomalous dispersion method (2002), Chin. Sci. Bull., 47, 307-309.
[Ishida 2004] Ishida, T.; Tanaka, H.; Horiike, K. Quantitative structure-activity relationship for the cleavage of C3/C4-substituted catechols by a prototypal extradiol catechol dioxygenase with broad substrate specificity (2004), J. Biochem., 135, 721-730.
[Viggiani 2004] Viggiani, A.; Siani, L.; Notomista, E.; Birolo, L.; Pucci, P.; Di Donato, A. The role of the conserved residues His-246, His-199, and Tyr-255 in the catalysis of catechol 2,3-dioxygenase from Pseudomonas stutzeri OX1 (2004), J. Biol. Chem., 279, 48630-48639.
[Junca 2004] Junca, H.; Plumeier, I.; Hecht, H.J.; Pieper, D.H. Difference in kinetic behaviour of catechol 2,3-dioxygenase variants from a polluted environment (2004), Microbiology, 150, 4181-4187.
[Sugimoto 2006] Sugimoto, K.; Matsufuzi, K.; Ohnuma, H.; Senda, M.; Fukuda, M.; Senda, T. Crystallization and preliminary crystallographic analysis of the catechol 2,3-dioxygenase PheB from Bacillus stearothermophilus BR219 (2006), Acta Crystallogr. Sect. F, F62, 125-127.
[Tsirogianni 2005] Tsirogianni, E.; Aivaliotis, M.; Karas, M.; Tsiotis, G. Detection and characterisation of catechol 2,3-dioxygenase in an indigenous soil pseudomonad by MALDI-TOF MS using a column separation (2005), Biodegradation, 16, 181-186.
[Siani 2006] Siani, L.; Viggiani, A.; Notomista, E.; Pezzella, A.; Di Donato, A. The role of residue Thr249 in modulating the catalytic efficiency and substrate specificity of catechol-2,3-dioxygenase from Pseudomonas stutzeri OX1 (2006), FEBS J., 273, 2963-2976.
[Chae 2007] Chae, J.C.; Kim, E.; Bini, E.; Zylstra, G.J. Comparative analysis of the catechol 2,3-dioxygenase gene locus in thermoacidophilic archaeon Sulfolobus solfataricus strain 98/2 (2007), Biochem. Biophys. Res. Commun., 357, 815-819.
[Mars 1999] Mars, A.E.; Kingma, J.; Kaschabek, S.R.; Reineke, W.; Janssen, D.B. Conversion of 3-chlorocatechol by various catechol 2,3-dioxygenases and sequence analysis of the chlorocatechol dioxygenase region of Pseudomonas putida GJ31 (1999), J. Bacteriol., 181, 1309-1318.
[Hugo 1998] Hugo, N.; Armengaud, J.; Gaillard, J.; Timmis, K.N.; Jouanneau, Y. A novel -2Fe-2S- ferredoxin from Pseudomonas putida mt2 promotes the reductive reactivation of catechol 2,3-dioxygenase. (1998), J. Biol. Chem., 273, 9622-9629.
[Zhou 2007] Zhou, Y.; Wei, J.; Jiang, T.; Gao, W.; Ma, Y.; Wei, D. Characterisation of a thermostable catechol-2,3-dioxygenase from phenanthrene-degrading Pseudomonas sp. strain ZJF08 (2007), Ann. Microbiol., 57, 503-508.
[Takeo 2007a] Takeo, M.; Nishimura, M.; Shirai, M.; Takahashi, H.; Negoro, S. Purification and characterization of catechol 2,3-dioxygenase from the aniline degradation pathway of Acinetobacter sp. YAA and its mutant enzyme, which resists substrate inhibition (2007), Biosci. Biotechnol. Biochem., 71, 1668-1675.
[Takeo 2007b] Takeo, M.; Nishimura, M.; Takahashi, H.; Kitamura, C.; Kato, D.; Negoro, S. Purification and characterization of alkylcatechol 2,3-dioxygenase from butylphenol degradation pathway of Pseudomonas putida MT4 (2007), J. Biosci. Bioeng., 104, 309-314.
[Cao 2008] Cao, B.; Geng, A.; Loh, K.C. Induction of ortho- and meta-cleavage pathways in Pseudomonas in biodegradation of high benzoate concentration: MS identification of catabolic enzymes (2008), Appl. Microbiol. Biotechnol., 81, 99-107.
[Wei 2009] Wei, J.; Zhou, Y.; Xu, T.; Lu, B. Rational design of catechol-2, 3-dioxygenase for improving the enzyme characteristics (2009), Appl. Biochem. Biotechnol., 162, 116-126.
[Brivio 2009] Brivio, M.; Schlosrich, J.; Ahmad, M.; Tolond, C.; Bugg, T.D. Investigation of acid-base catalysis in the extradiol and intradiol catechol dioxygenase reactions using a broad specificity mutant enzyme and model chemistry (2009), Org. Biomol. Chem., 7, 1368-1373.
[Guzik 2009] Guzik, U.; Gren, I.; Wojcieszynska, D.; Labuzek, S. Isolation and characterization of a novel strain of stenotrophomonas maltophilia possessing various dioxygenases for monocyclic hydrocarbon degradation (2009), Braz. J. Microbiol., 40, 285-291.
[Lillis 2010] Lillis, L.; Clipson, N.; Doyle, E. Quantification of catechol dioxygenase gene expression in soil during degradation of 2,4-dichlorophenol (2010), FEMS Microbiol. Ecol., 73, 363-369.
[Chi 2010] Chi, B.K.; Kobayashi, K.; Albrecht, D.; Hecker, M.; Antelmann, H. The paralogous MarR/DUF24-family repressors YodB and CatR control expression of the catechol dioxygenase CatE in Bacillus subtilis (2010), J. Bacteriol., 192, 4571-4581.
[Huang 2010] Huang, S.; Hsu, Y.; Wu, C.; Lynn, J.; Li, W. Thermal effects on the activity and structural conformation of catechol 2,3-dioxygenase from Pseudomonas putida SH1 (2010), J. Phys. Chem. B, 114, 987-992.
[George 2011] George, K.W.; Kagle, J.; Junker, L.; Risen, A.; Hay, A.G. Growth of Pseudomonas putida F1 on styrene requires increased catechol-2,3-dioxygenase activity, not a new hydrolase (2011), Microbiology, 157, 89-98.
[Hupert-Kocurek 2012] Hupert-Kocurek, K.; Guzik, U.; Wojcieszynska, D. Characterization of catechol 2,3-dioxygenase from Planococcus sp. strain S5 induced by high phenol concentration (2012), Acta Biochim. Pol., 59, 345-351.
[Hupert-Kocurek 2013a] Hupert-Kocurek, K.; Saczynska, A.; Piotrowska-Seget, Z. Cadmium increases catechol 2,3-dioxygenase activity in Variovorax sp. 12S, a metal-tolerant and phenol-degrading strain (2013), Antonie van Leeuwenhoek, 104, 845-853.
[Wojcieszynska 2012] Wojcieszynska, D.; Hupert-Kocurek, K.; Jankowska, A.; Guzik, U. Properties of catechol 2,3-dioxygenase from crude extract of Stenotrophomonas maltophilia strain KB2 immobilized in calcium alginate hydrogels (2012), Biochem. Eng. J., 66, 1-7.
[Chang 2011] Chang, C.; Lee, J.; Ko, B.; Kim, S.; Chang, J. Staphylococcus sp. KW-07 contains nahH gene encoding catechol 2,3-dioxygenase for phenanthrene degradation and a test in soil microcosm (2011), Int. Biodeter. Biodegrad., 65, 198-203.
[Wojcieszynska 2011] Wojcieszynska, D.; Hupert-Kocurek, K.; Gren, I.; Guzik, U. High activity catechol 2,3-dioxygenase from the cresols - degrading Stenotrophomonas maltophilia strain KB2 (2011), Int. Biodeter. Biodegrad., 65, 853-858.
[Hupert-Kocurek 2013b] Hupert-Kocurek, K.; Stawicka, A.; Wojcieszynska, D.; Guzik, U. Cloning and mutagenesis of catechol 2,3-dioxygenase Gene from the Gram-positive Planococcus sp. strain S5 (2013), J. Mol. Microbiol. Biotechnol., 23, 381-390.
[Comte 2013] Comte, A.; Christen, P.; Davidson, S.; Pophillat, M.; Lorquin, J.; Auria, R.; Simon, G.; Casalot, L. Biochemical, transcriptional and translational evidences of the phenol-meta-degradation pathway by the hyperthermophilic (2013), PLoS One, 8, e82397.
[Izzo 2005] Izzo, V.; Notomista, E.; Picardi, A.; Pennacchio, F.; di Donato, A. The thermophilic archaeon Sulfolobus solfataricus is able to grow on phenol (2005), Res. Microbiol., 156, 677-689.
[Acikgoz 2016] Acikgoz, E.; Ozcan, B. Phenol biodegradation by halophylic archaea (2016), Int. Biodeter. Biodegrad., 107, 140-146.
[Hupert-Kocurek 2014a] Hupert-Kocurek, K.; Wojcieszynska, D.; Guzik, U. Altering substrate specificity of catechol 2,3-dioxygenase from Planococcus sp. strain S5 by random mutagenesis (2014), Acta Biochim. Pol., 61, 705-710 .
[Mohite 2015] Mohite, B. Efficient biotransformation of phenol and its derivatives using Streptococcus epidermis by catechol 2,3-dioxygenase metabolism (2015), Environ. Engin. Manag. J., 14, 843-849 .
[Hupert-Kocurek 2015] Hupert-Kocurek, K.; Wojcieszylska, D.; Guzik, U.; Borowski, T. A single amino acid substitution within catalytically non-active N-terminal domain of catechol 2,3-dioxygenase (C23O) increases enzyme activity towards 4-chlorocatechol (2015), J. Mol. Catal. B, 122, 64-71 .
[Hassan 2014a] Hassan, H. Detection, cloning, and expression of catechol 2,3 dioxygenase genes from novel polychlorinated biphenyl (PCB) degraders (2014), Life Sci. J., 11, 353-360 .
[Olukunle 2015] Olukunle, O.F.; Babajide, O.; Boboye, B. Effects of temperature and ph on the activities of catechol 2,3-dioxygenase obtained from crude oil contaminated soil in Ilaje, Ondo state, Nigeria (2015), Open Microbiol. J., 9, 84-90 .
[Guo 2015] Guo, G.; Fang, T.; Wang, C.; Huang, Y.; Tian, F.; Cui, Q.; Wang, H. Isolation and characterization of two novel halotolerant catechol 2,3-dioxygenases from a halophilic bacterial consortium (2015), Sci. Rep., 5, 17603 .
[Hupert-Kocurek 2014b] Hupert-Kocurek, K.; Wojcieszylska, D.; Guzik, U. Activity of a carboxyl-terminal truncated form of catechol 2,3-dioxygenase from Planococcus sp. S5 (2014), Sci. World J., 2014, 598518 .
[Muthu 2018] Muthu, M.; Ophir, Y.; Macdonald, L.J.; Vaidya, A.; Lloyd-Jones, G. Versatile catechol dioxygenases in Sphingobium scionense WP01T (2018), Antonie van Leeuwenhoek, 111, 2293-2301 .
[Liu 2019] Liu, Z.; Zhang, Y.; Bian, C.; Xia, T.; Gao, Y.; Zhang, X.; Wang, H.; Ma, H.; Hu, Y.; Wang, X. Highly sensitive microbial biosensor based on recombinant Escherichia coli overexpressing catechol 2,3-dioxygenase for reliable detection of catechol (2019), Biosens. Bioelectron., 126, 51-58 .
[Zhao 2019] Zhao, Y.; Duan, W.; Xu, M.; Wu, P.; Xiao, L.; Ma, T.; Chao, Q. Integration and expression of catechol-2,3-dioxygenase gene in pyrene degrading bacteria genome (2019), Huan Jing Ke Xue, 13, 232-237 .
[Hassan 2017] Hassan, H.A.; Aly, A.A. Isolation and characterization of three novel catechol 2,3-dioxygenase from three novel haloalkaliphilic BTEX-degrading Pseudomonas strains (2017), Int. J. Biol. Macromol., 106, 1107 .
[Xi 2018] Xi, L.; Liu, D.; Wang, L.; Qiao, N.; Liu, J. Catechol 2,3-dioxygenase from a new phenolic compound degrader Thauera sp. K11 purification and biochemical characterization (2018), J. Basic Microbiol., 58, 255-262 .
[Zeng 2020] Zeng, X.H.; Du, H.; Zhao, H.M.; Xiang, L.; Feng, N.X.; Li, H.; Li, Y.W.; Cai, Q.Y.; Mo, C.H.; Wong, M.H.; He, Z.L. Insights into the binding interaction of substrate with catechol 2,3-dioxygenase from biophysics point of view (2020), J. Hazard. Mater., 391, 122211 .
[Li 2021] Li, J.; Li, Z.; Cao, M.; Liu, J. Expression and characterization of catechol 1,2-dioxygenase from Oceanimonas marisflavi 102-Na3 (2021), Protein Expr. Purif., 188, 105964 .
[Adewale 2021] Adewale, P.; Lang, A.; Huang, F.; Zhu, D.; Sun, J.; Ngadi, M.; Yang, T.C. A novel Bacillus ligniniphilus catechol 2,3-dioxygenase shows unique substrate preference and metal requirement (2021), Sci. Rep., 11, 23982 .